MNXR153123: C 3 sterol dehydrogenase 4 methylzymosterol

Reaction: NADH + 3-dehydro-4alpha-methylzymosterol + CO2 = 4beta-methylzymosterol-4alpha-carboxylate + NAD(+)
Mass and charge balanced.
Compounds:
- NADH (MNXM10; chebi:57945), C21H27N7O14P2, charge -2, SMILES NC(=O)C1=CN([C@@H]2O[C@H](COP(=O)([O-])OP(=O)([O-])OC[C@H]3O[C@@H](N4C=NC5=C4N=CN=C5N)[C@H](O)[C@@H]3O)[C@@H](O)[C@H]2O)C=CC1
- 3-dehydro-4alpha-methylzymosterol (MNXM1371246; chebi:136486), C28H44O, charge 0, SMILES CC(C)=CCC[C@@H](C)[C@H]1CC[C@H]2C3=C(CC[C@]12C)[C@@]1(C)CCC(=O)[C@@H](C)[C@@H]1CC3
- CO2 (MNXM13; chebi:16526), CO2, charge 0, SMILES O=C=O
- 4beta-methylzymosterol-4alpha-carboxylate (MNXM732410; chebi:64925), C29H45O3, charge -1, SMILES CC(C)=CCC[C@@H](C)[C@H]1CC[C@H]2C3=C(CC[C@]12C)[C@@]1(C)CC[C@H](O)[C@@](C)(C(=O)[O-])[C@@H]1CC3
- NAD(+) (MNXM8; chebi:57540), C21H26N7O14P2, charge -1, SMILES NC(=O)C1=CC=C[N+]([C@@H]2O[C@H](COP(=O)([O-])OP(=O)([O-])OC[C@H]3O[C@@H](N4C=NC5=C4N=CN=C5N)[C@H](O)[C@@H]3O)[C@@H](O)[C@H]2O)=C1
EC numbers: 1.1.1.170 (3beta-hydroxysteroid-4alpha-carboxylate 3-dehydrogenase (decarboxylating)); 1.1.1.418 (plant 3beta-hydroxysteroid-4alpha-carboxylate 3-dehydrogenase (decarboxylating)); 5.3.3.1 (steroid Delta-isomerase)

The same reaction in each source database:
- BiGG C3STDH1 (C 3 sterol dehydrogenase 4 methylzymosterol): CO2 CO2 + H+ + Nicotinamide adenine dinucleotide - reduced + 4 Methylzymosterol intermediate 2 C28H44O = Nicotinamide adenine dinucleotide + 4 Methylzymosterol intermediate 1 C29H46O3
- BiGG C3STDH1r (C-3 sterol dehydrogenase (4-methylzymosterol)): H+ + Nicotinamide adenine dinucleotide - reduced + 4 Methylzymosterol intermediate 2 C28H44O + CO2 CO2 = Nicotinamide adenine dinucleotide + 4 Methylzymosterol intermediate 1 C29H46O3
- MetaCyc RXN-20373: 4alpha-carboxy-4beta-methyl-5alpha-cholesta-8,24-dien-3beta-ol + NAD+ => 3-dehydro-4-methylzymosterol + NADH + CO2
- Rhea 47160: 4beta-methylzymosterol-4alpha-carboxylate + NAD(+) = 3-dehydro-4-methylzymosterol + CO2 + NADH
- ModelSEED rxn26927 (RXN66-313.c.metaexp.NAD_NADH): NAD + 4alpha-Methylzymosterol-4-carboxylate = NADH + CO2 + 3-Keto-4-methylzymosterol
- ModelSEED rxn37521 (RXN66-313.r.metaexp.NAD_NADH): NAD + 4alpha-Methylzymosterol-4-carboxylate = NADH + CO2 + 3-Keto-4-methylzymosterol
- VMH C3STDH1r: 4-Methylzymosterol intermediate 1 + Nicotinamide adenine dinucleotide => h + Carbon dioxide + 4-Methylzymosterol intermediate 2 + Nicotinamide adenine dinucleotide - reduced
- VMH HMR_1496: Nicotinamide adenine dinucleotide + 4-Methylzymosterol intermediate 1 => h + Nicotinamide adenine dinucleotide - reduced + Carbon dioxide + 4-Methylzymosterol intermediate 2
